MNXR116112: peptidyl-glycinamidase

Reaction: glycinamide (MNXM18177) + H(+) (MNXM1) + C-terminal proteinogenic amino-acid residue (MNXM729060) = a [protein] C-terminal glycinamide (MNXM732485) + H2O (WATER)
Mass and charge balanced.
Compounds:
- glycinamide (MNXM18177; chebi:42843), C2H6N2O, charge 0, SMILES NCC(N)=O
- H(+) (MNXM1; mnx:PROTON), H, charge 1, SMILES [H+]
- C-terminal proteinogenic amino-acid residue (MNXM729060; chebi:90782), C2H2NO2*2, charge -1, SMILES [*]N[C@@H]([*])C(=O)[O-]
- a [protein] C-terminal glycinamide (MNXM732485; metacycM:Prot-Glycinamides), C4H7N3O2*2, charge 0, SMILES [*]N[C@@H]([*])C(=O)NCC(N)=O
- H2O (WATER; mnx:WATER), H2O, charge 0, SMILES [H]O[H]
EC numbers: 3.4.19.2 (peptidyl-glycinamidase)

The same reaction in each source database:
- MetaCyc PEPTIDYL-GLYCINAMIDASE-RXN: a [protein] C-terminal glycinamide + H2O => a [protein] C-terminal amino acid + glycinamide
